ModelSEED biochemistry: reactions without an EC number (Primary Database) (part 54 of 108)

21104 reactions.

2 L-Ascorbate + 2 H+ + Violaxanthin <=> 2 H2O + Zeaxanthin + 2 L-dehydroascorbate
  32371, rxn50070; Rhea 32371, 32372, 32373, 32374
(1R,4R)-Dihydrocarvone + Sulfur-Acceptors <=> 2 H+ + Carvol + Donor-H2
  32423, rxn50071; Rhea 32423, 32424, 32425, 32426; not balanced as written (CI:2)
(1R,4S)-Iso-dihydrocarvone + Sulfur-Acceptors <=> 2 H+ + (+)-(S)-Carvone + Donor-H2
  32427, rxn50072; Rhea 32427, 32428, 32429, 32430; not balanced as written (CI:2)
NADPH + O2 + H+ + Menth-8-en-2-one => H2O + NADP + 4-isopropenyl-7-methyloxepan-2-one
  32435, rxn50073; Rhea 32435, 32436, 32437, 32438
2 O2 + 4 H+ + epi-Isozizaene + 4 reduced [2Fe-2S]-[ferredoxin] <=> 3 H2O + Albaflavenone + 4 oxidized [2Fe-2S]-[ferredoxin]
  32439, rxn50074; Rhea 32439, 32440, 32441, 32442; not balanced as written (CPDFORMERROR)
2 O2 + 4 H+ + Zeaxanthin + 4 reduced [2Fe-2S]-[ferredoxin] <=> 2 H2O + Violaxanthin + 4 oxidized [2Fe-2S]-[ferredoxin]
  32443, rxn50075; Rhea 32443, 32444, 32445, 32446; not balanced as written (CPDFORMERROR)
2 O2 + (-)-premnaspirodiene + 2 reduced [NADPH--hemoprotein reductase] <=> 3 H2O + 2 H+ + Solavetivone + 2 oxidized [NADPH--hemoprotein reductase]
  32455, rxn50076; Rhea 32455, 32456, 32457, 32458; not balanced as written (CPDFORMERROR)
O2 + Demethylsuberosin + reduced [NADPH--hemoprotein reductase] <=> H2O + H+ + Marmesin + oxidized [NADPH--hemoprotein reductase]
  32471, rxn50077; Rhea 32471, 32472, 32473, 32474; not balanced as written (CPDFORMERROR)
O2 + Humulene + reduced [NADPH--hemoprotein reductase] <=> H2O + H+ + 10-Hydroxy-alpha-humulene + oxidized [NADPH--hemoprotein reductase]
  32491, rxn50078; Rhea 32491, 32492, 32493, 32494; not balanced as written (CPDFORMERROR)
O2 + Geraniol + reduced [NADPH--hemoprotein reductase] <=> H2O + H+ + 8-Hydroxygeraniol + oxidized [NADPH--hemoprotein reductase]
  32495, rxn50079; Rhea 32495, 32496, 32497, 32498; not balanced as written (CPDFORMERROR)
O2 + Linalool + reduced [NADPH--hemoprotein reductase] <=> H2O + H+ + (E)-3,7-Dimethylocta-1,6-diene-3,8-diol + oxidized [NADPH--hemoprotein reductase]
  32503, rxn50080; Rhea 32503, 32504, 32505, 32506; not balanced as written (CPDFORMERROR)
H2O + (E)-2-Methylgeranyl diphosphate => PPi + 2-methylisoborneol
  32571, rxn50081; Rhea 32571, 32572, 32573, 32574
NADPH + O2 + H+ + Menth-8-en-2-one => H2O + NADP + 6-isopropenyl-3-methyloxepan-2-one
  32583, rxn50082; Rhea 32583, 32584, 32585, 32586
NADP + L-threo-7,8-Dihydrobiopterin <=> NADPH + H+ + sepiapterin
  32619, rxn50083; Rhea 32619, 32620, 32621, 32622
2 O2 + Linalool + 2 reduced [NADPH--hemoprotein reductase] <=> 3 H2O + 2 H+ + (6E)-8-Oxolinalool + 2 oxidized [NADPH--hemoprotein reductase]
  32635, rxn50084; Rhea 32635, 32636, 32637, 32638; not balanced as written (CPDFORMERROR)
O2 + (E)-3,7-Dimethylocta-1,6-diene-3,8-diol + reduced [NADPH--hemoprotein reductase] <=> 2 H2O + H+ + (6E)-8-Oxolinalool + oxidized [NADPH--hemoprotein reductase]
  32639, rxn50085; Rhea 32639, 32640, 32641, 32642; not balanced as written (CPDFORMERROR)
H2O + lupanine + 2 Fe(III)-[cytochrome c] <=> 2 H+ + 17-hydroxylupanine + 2 Fe(II)-[cytochrome c]
  32643, rxn50086; Rhea 32643, 32644, 32645, 32646; not balanced as written (CPDFORMERROR)
NADP + Eugenol + a carboxylate <=> NADPH + H+ + Coniferyl ester
  32655, rxn50087; Rhea 32655, 32656, 32657, 32658
Geranyldiphosphate => (2R,4S)-bornyl diphosphate
  32707, rxn50088; Rhea 32707, 32708, 32709, 32710
NAD + a (3R)-3-hydroxyacyl-CoA <=> NADH + H+ + 3-Oxoacyl-CoA
  32711, rxn50089; Rhea 32711, 32712, 32713, 32714
2 O2 + Dihomomethionine + 2 reduced [NADPH--hemoprotein reductase] <=> 3 H2O + CO2 + 2 H+ + 5-Methylthiopentanaldoxime + 2 oxidized [NADPH--hemoprotein reductase]
  32719, rxn50090; Rhea 32719, 32720, 32721, 32722; not balanced as written (CPDFORMERROR)
2 O2 + Trihomomethionine + 2 reduced [NADPH--hemoprotein reductase] <=> 3 H2O + CO2 + 2 H+ + 6-Methylthiohexanaldoxime + 2 oxidized [NADPH--hemoprotein reductase]
  32723, rxn50091; Rhea 32723, 32724, 32725, 32726; not balanced as written (CPDFORMERROR)
H+ + Malonyl-CoA + C26-CoA <=> CoA + CO2 + 3-Oxoacyl-CoA
  32727, rxn50092; Rhea 32727, 32728, 32729, 32730
H2O <=> Carboxylic acid + H+
  32731, rxn50093; Rhea 32731, 32732, 32733, 32734; not balanced as written (MI:C:1/O:1/R:1|CI:1)
S-Adenosyl-L-methionine + 1,2-diacyl-sn-glycero-3-phospho-N-methylethanolamine <=> S-Adenosyl-homocysteine + H+ + 1,2-diacyl-sn-glycero-3-phospho-N,N-dimethylethanolamine
  32735, rxn50094; Rhea 32735, 32736, 32737, 32738
S-Adenosyl-L-methionine + 1,2-diacyl-sn-glycero-3-phospho-N,N-dimethylethanolamine <=> S-Adenosyl-homocysteine + H+ + a 1,2-diacyl-sn-glycero-3-phosphocholine
  32739, rxn50095; Rhea 32739, 32740, 32741, 32742
S-Adenosyl-L-methionine + cytidine(4) in tRNA(Pro) <=> S-Adenosyl-homocysteine + H+ + 2'-O-methylcytidine(4) in tRNA(Pro)
  32767, rxn50096; Rhea 32767, 32768, 32769, 32770; not balanced as written (CPDFORMERROR)
a 1,2-diacyl-sn-glycerol + a 1,2-diacyl-sn-glycero-3-phosphocholine <=> a 1-acyl-sn-glycero-3-phosphocholine + a triacyl-sn-glycerol
  32843, rxn50101; Rhea 32843, 32844, 32845, 32846
a 1,2-diacyl-sn-glycerol + a 1,2-diacyl-sn-glycero-3-phosphoethanolamine <=> a 1-acyl-sn-glycero-3-phosphoethanolamine + a triacyl-sn-glycerol
  32847, rxn50102; Rhea 32847, 32848, 32849, 32850
a 2-acylglycerol + a 1,2-diacyl-sn-glycero-3-phosphocholine <=> a 1,2-diacyl-sn-glycerol + a 1-acyl-sn-glycero-3-phosphocholine
  32851, rxn50103; Rhea 32851, 32852, 32853, 32854
a 2-acylglycerol + a 1,2-diacyl-sn-glycero-3-phosphoethanolamine <=> a 1,2-diacyl-sn-glycerol + a 1-acyl-sn-glycero-3-phosphoethanolamine
  32855, rxn50104; Rhea 32855, 32856, 32857, 32858
1-Acyl-sn-glycerols + a 1,2-diacyl-sn-glycero-3-phosphocholine <=> a 1,2-diacyl-sn-glycerol + a 1-acyl-sn-glycero-3-phosphocholine
  32859, rxn50105; Rhea 32859, 32860, 32861, 32862
1-Acyl-sn-glycerols + a 1,2-diacyl-sn-glycero-3-phosphoethanolamine <=> a 1,2-diacyl-sn-glycerol + a 1-acyl-sn-glycero-3-phosphoethanolamine
  32863, rxn50106; Rhea 32863, 32864, 32865, 32866
H2O + a 2-acylglycerol <=> Glycerol + a carboxylate
  32871, rxn50107; Rhea 32871, 32872, 32873, 32874
H2O + 1-Acyl-sn-glycerols <=> Carboxylic acid + Glycerol
  32875, rxn50108; Rhea 32875, 32876, 32877, 32878
O2 + 1,8-Cineol + reduced [NADPH--hemoprotein reductase] <=> H2O + H+ + 2-exo-hydroxy-1,8-cineole + oxidized [NADPH--hemoprotein reductase]
  32895, rxn50109; Rhea 32895, 32896, 32897, 32898; not balanced as written (CPDFORMERROR)
O2 + 1,8-Cineol + Reduced flavodoxin <=> H2O + H+ + Oxidized flavodoxin + 2-endo-hydroxy-1,8-cineole
  32899, rxn50110; Rhea 32899, 32900, 32901, 32902; not balanced as written (CPDFORMERROR)
O2 + Vitamin D3 + reduced [NADPH--hemoprotein reductase] <=> H2O + H+ + Calcidiol + oxidized [NADPH--hemoprotein reductase]
  32903, rxn50111; Rhea 32903, 32904, 32905, 32906; not balanced as written (CPDFORMERROR)
2 H2O + a 1,2-diacyl-sn-glycero-3-phosphocholine <=> Glycerophosphocholine + 2 a carboxylate
  32907, rxn50112; Rhea 32907, 32908, 32909, 32910
H2O + sn-glycero-3-phospho-(1'-sn-glycerol) => H+ + Glycerol-3-phosphate + Glycerol
  32923, rxn50113; Rhea 32923, 32924, 32925, 32926
H2O + Phosphatidylglycerol <=> H+ + Glycerol-3-phosphate + a 1,2-diacyl-sn-glycerol
  32927, rxn50114; Rhea 32927, 32928, 32929, 32930
Phosphatidylglycerol + a CDP-1,2-diacyl-sn-glycerol <=> CMP + H+ + a cardiolipin
  32931, rxn50115; Rhea 32931, 32932, 32933, 32934
H2O + a cardiolipin <=> Carboxylic acid + 1'-[1,2-diacyl-sn-glycero-3-phospho],3'-[1-acyl-sn-glycero-3-phospho]-glycerol
  32935, rxn50116; Rhea 32935, 32936, 32937, 32938
CDPcholine + a 1,2-diacyl-sn-glycerol <=> CMP + H+ + a 1,2-diacyl-sn-glycero-3-phosphocholine
  32939, rxn50117; Rhea 32939, 32940, 32941, 32942
CDPethanolamine + a 1,2-diacyl-sn-glycerol <=> CMP + H+ + a 1,2-diacyl-sn-glycero-3-phosphoethanolamine
  32943, rxn50118; Rhea 32943, 32944, 32945, 32946
a 2-acylglycerol + an acyl-CoA <=> CoA + a 1,2-diacyl-sn-glycerol
  32947, rxn50119; Rhea 32947, 32948, 32949, 32950
Sucrose <=> trehalulose
  32951, rxn50120; dG'0 -3.5 +/- 0.7 kcal/mol (eQuilibrator); Rhea 32951, 32952, 32953, 32954
H2O + a 1-acyl-sn-glycero-3-phosphoethanolamine <=> Carboxylic acid + Glycerophosphoethanolamine
  32967, rxn50121; Rhea 32967, 32968, 32969, 32970
2 H2O + a 1,2-diacyl-sn-glycero-3-phosphoethanolamine <=> Glycerophosphoethanolamine + 2 a carboxylate
  32971, rxn50122; Rhea 32971, 32972, 32973, 32974
2 H2O + L-1-PHOSPHATIDYL-SERINE <=> Glycerophosphoserine + 2 a carboxylate
  32975, rxn50123; Rhea 32975, 32976, 32977, 32978
H2O + a 1-acyl-sn-glycero-3-phospho-L-serine <=> Carboxylic acid + Glycerophosphoserine
  32979, rxn50124; Rhea 32979, 32980, 32981, 32982
2 H2O + L-1-phosphatidyl-inositols <=> sn-glycero-3-Phospho-1-inositol + 2 a carboxylate
  32983, rxn50125; Rhea 32983, 32984, 32985, 32986
H2O + 1-Acylglycerophosphoinositol <=> Carboxylic acid + sn-glycero-3-Phospho-1-inositol
  32987, rxn50126; Rhea 32987, 32988, 32989, 32990
2 a 1-acyl-sn-glycero-3-phosphocholine <=> Glycerophosphocholine + a 1,2-diacyl-sn-glycero-3-phosphocholine
  32991, rxn50127; Rhea 32991, 32992, 32993, 32994
an acyl-CoA + a 1-acyl-sn-glycero-3-phosphoethanolamine <=> CoA + a 1,2-diacyl-sn-glycero-3-phosphoethanolamine
  32995, rxn50128; Rhea 32995, 32996, 32997, 32998
3 O2 + Amorpha-4,11-diene + 3 reduced [NADPH--hemoprotein reductase] <=> 4 H2O + 4 H+ + artemisinate + 3 oxidized [NADPH--hemoprotein reductase]
  32999, rxn50129; Rhea 32999, 33000, 33001, 33002; not balanced as written (CPDFORMERROR)
O2 + Amorpha-4,11-diene + reduced [NADPH--hemoprotein reductase] <=> H2O + H+ + artemisinic alcohol + oxidized [NADPH--hemoprotein reductase]
  33003, rxn50130; Rhea 33003, 33004, 33005, 33006; not balanced as written (CPDFORMERROR)
O2 + artemisinic alcohol + reduced [NADPH--hemoprotein reductase] <=> 2 H2O + H+ + artemisinic aldehyde + oxidized [NADPH--hemoprotein reductase]
  33007, rxn50131; Rhea 33007, 33008, 33009, 33010; not balanced as written (CPDFORMERROR)
O2 + artemisinic aldehyde + reduced [NADPH--hemoprotein reductase] <=> H2O + 2 H+ + artemisinate + oxidized [NADPH--hemoprotein reductase]
  33011, rxn50132; Rhea 33011, 33012, 33013, 33014; not balanced as written (CPDFORMERROR)
2 O2 + 4 H+ + Spheroidene + 4 reduced [2Fe-2S]-[ferredoxin] <=> 3 H2O + Spheroidenone + 4 oxidized [2Fe-2S]-[ferredoxin]
  33027, rxn50133; Rhea 33027, 33028, 33029, 33030; not balanced as written (CPDFORMERROR)
2 O2 + 4 H+ + 2-Ketospirilloxanthin + 4 reduced [2Fe-2S]-[ferredoxin] <=> 3 H2O + 2,2'-Diketospirilloxanthin + 4 oxidized [2Fe-2S]-[ferredoxin]
  33035, rxn50134; Rhea 33035, 33036, 33037, 33038; not balanced as written (CPDFORMERROR)
2 O2 + 4 H+ + Spirilloxanthin + 4 reduced [2Fe-2S]-[ferredoxin] <=> 3 H2O + 2-Ketospirilloxanthin + 4 oxidized [2Fe-2S]-[ferredoxin]
  33039, rxn50135; Rhea 33039, 33040, 33041, 33042; not balanced as written (CPDFORMERROR)
O2 + 2 H+ + D-Camphor + 2 reduced [2Fe-2S]-[putidaredoxin] <=> H2O + (+)-6-endo-hydroxycamphor + 2 oxidized [2Fe-2S]-[putidaredoxin]
  33047, rxn50136; Rhea 33047, 33048, 33049, 33050; not balanced as written (CPDFORMERROR)
NAD + H+ + 2 reduced [2Fe-2S]-[putidaredoxin] <=> NADH + 2 oxidized [2Fe-2S]-[putidaredoxin]
  33063, rxn50137; Rhea 33063, 33064, 33065, 33066; not balanced as written (CPDFORMERROR)
Cyclic de-hypoxanthine futalosine <=> 1,4-Dihydroxy-6-naphthoate + chemical entity
  33087, rxn50138; Rhea 33087, 33088, 33089, 33090; not balanced as written (CPDFORMERROR)
Futalosine => Phosphoenolpyruvate + Chorismate + Inosine
  33095, rxn50139; Rhea 33095, 33096, 33097, 33098; not balanced as written (MI:C:-4/H:-5/O:-10/P:-1|CI:4)
Farnesyldiphosphate <=> PPi + (+)-sativene
  33119, rxn50141; Rhea 33119, 33120, 33121, 33122
L-Phenylalanine + tetrahydro-4-hydroxyphenylpyruvate <=> Phenylpyruvate + tetrahydrotyrosine
  33131, rxn50142; dG'0 1.6 +/- 0.7 kcal/mol (eQuilibrator); Rhea 33131, 33132, 33133, 33134
Acetyl-CoA + Dihydrolipoamide <=> CoA + (R)-S(6)-acetyldihydrolipoamide
  33151, rxn50144; dG'0 4.2 +/- 0.4 kcal/mol (eQuilibrator); Rhea 33151, 33152, 33153, 33154
H2O + 1-Acyl-sn-glycerol 3-phosphate <=> Phosphate + 1-Acyl-sn-glycerols
  33155, rxn50145; Rhea 33155, 33156, 33157, 33158; not balanced as written (MI:C:-17/H:-33/R:1)
H2O + N-acyl-1,2-diacyl-sn-glycero-3-phosphoethanolamine <=> H+ + N-(Long-chain-acyl)ethanolamine + a 1,2-diacyl-sn-glycero-3-phosphate
  33159, rxn50146; Rhea 33159, 33160, 33161, 33162
2 1-Acylglycerophosphoinositol <=> sn-glycero-3-Phospho-1-inositol + L-1-phosphatidyl-inositols
  33167, rxn50147; Rhea 33167, 33168, 33169, 33170
H2O + Phosphatidylinositol-4,5-bisphosphate <=> H+ + Ins(1,4,5)P3 + a 1,2-diacyl-sn-glycerol
  33179, rxn50149; Rhea 33179, 33180, 33181, 33182
Oleoyl-CoA + 1-Palmitoylglycerol 3-phosphate <=> CoA + 1-hexadecanoyl-2-(9Z-octadecenoyl)-sn-glycero-3-phosphate
  33187, rxn50150; dG'0 -0.3 +/- 0.6 kcal/mol (eQuilibrator); Rhea 33187, 33188, 33189, 33190
an acyl-CoA + a 1-acyl-sn-glycero-3-phospho-L-serine <=> CoA + L-1-PHOSPHATIDYL-SERINE
  33191, rxn50151; Rhea 33191, 33192, 33193, 33194
1-Acylglycerophosphoinositol + an acyl-CoA <=> CoA + L-1-phosphatidyl-inositols
  33195, rxn50152; Rhea 33195, 33196, 33197, 33198
an acyl-CoA + 1-acyl-sn-glycero-3-phospho-(1'-sn-glycerol) <=> CoA + Phosphatidylglycerol
  33203, rxn50153; Rhea 33203, 33204, 33205, 33206
3 O2 + Kaurenic acid + 3 reduced [NADPH--hemoprotein reductase] <=> 4 H2O + 4 H+ + Gibberellin A12 + 3 oxidized [NADPH--hemoprotein reductase]
  33219, rxn50154; Rhea 33219, 33220, 33221, 33222; not balanced as written (CPDFORMERROR)
H2O2 + Heme <=> heme d cis-diol
  33231, rxn50155; Rhea 33231, 33232, 33233, 33234
3 NADPH + 3 O2 + 3 H+ + Mg-protoporphyrin IX 13-monomethyl ester => 5 H2O + 3 NADP + 3,8-divinyl protochlorophyllide a
  33235, rxn50156; Rhea 33235, 33236, 33237, 33238
2 O2 + Tetrahomomethionine + 2 reduced [NADPH--hemoprotein reductase] <=> 3 H2O + CO2 + 2 H+ + 7-Methylthioheptanaldoxime + 2 oxidized [NADPH--hemoprotein reductase]
  33243, rxn50157; Rhea 33243, 33244, 33245, 33246; not balanced as written (CPDFORMERROR)
O2 + Putrescine => NH3 + H2O2 + H+ + 1-Pyrroline
  33247, rxn50158; Rhea 33247, 33248, 33249, 33250
2 H2O + Aminoimidazole => NH3 + Formiminoglycine
  33259, rxn50159; Rhea 33259, 33260, 33261, 33262
2 O2 + L-Phenylalanine + 2 reduced [NADPH--hemoprotein reductase] <=> 3 H2O + CO2 + 2 H+ + (E)-Phenylacetaldoxime + 2 oxidized [NADPH--hemoprotein reductase]
  33263, rxn50160; Rhea 33263, 33264, 33265, 33266; not balanced as written (CPDFORMERROR)
2 H2O + NADP + meso-2,6-Diaminopimelate + tetrahydrodipicolinate <=> NADPH + NH3 + 2 L-2-Amino-6-oxopimelate
  33267, rxn50161; Rhea 33267, 33268, 33269, 33270
H2O + a triacyl-sn-glycerol <=> Carboxylic acid + a 1,2-diacyl-sn-glycerol
  33271, rxn50162; Rhea 33271, 33272, 33273, 33274
H2O + a 1,2-diacyl-sn-glycerol <=> Carboxylic acid + a 2-acylglycerol
  33275, rxn50163; Rhea 33275, 33276, 33277, 33278
2 O2 + L-Tryptophan + 2 reduced [NADPH--hemoprotein reductase] <=> 3 H2O + CO2 + 2 H+ + 3-Indoleacetaldoxime + 2 oxidized [NADPH--hemoprotein reductase]
  33279, rxn50164; Rhea 33279, 33280, 33281, 33282; not balanced as written (CPDFORMERROR)
NADPH + O2 + 2-Hydroxycyclohexan-1-one => H2O + NADP + 6-Oxohexanoate
  33283, rxn50165; Rhea 33283, 33284, 33285, 33286
Spermidine + Sulfur-Acceptors <=> 3 H+ + 1,3-Propanediamine + 1-Pyrroline + Donor-H2
  33287, rxn50166; Rhea 33287, 33288, 33289, 33290; not balanced as written (CI:2)
2 O2 + Pentahomomethionine + 2 reduced [NADPH--hemoprotein reductase] <=> 3 H2O + CO2 + 2 H+ + 8-Methylthiooctanaldoxime + 2 oxidized [NADPH--hemoprotein reductase]
  33291, rxn50167; Rhea 33291, 33292, 33293, 33294; not balanced as written (CPDFORMERROR)
2 O2 + Hexahomomethionine + 2 reduced [NADPH--hemoprotein reductase] <=> 3 H2O + CO2 + 2 H+ + 9-Methylthiononanaldoxime + 2 oxidized [NADPH--hemoprotein reductase]
  33295, rxn50168; Rhea 33295, 33296, 33297, 33298; not balanced as written (CPDFORMERROR)
Spermidine + [eIF5A protein]-L-lysine <=> 1,3-Propanediamine + [eIF5A protein]-deoxyhypusine
  33299, rxn50169; Rhea 33299, 33300, 33301, 33302; not balanced as written (CPDFORMERROR)
NH3 + Hydroxylamine + 2 Sulfur-Acceptors <=> H2O + 5 H+ + N2 + 2 Donor-H2
  33311, rxn50171; Rhea 33311, 33312, 33313, 33314; not balanced as written (CI:4)
Palmitoyl-CoA + 1-Acyl-sn-glycerol 3-phosphate <=> CoA + 2-Palmitoyl-L-Phosphatidate
  33315, rxn50172; Rhea 33315, 33316, 33317, 33318; not balanced as written (MI:C:-17/H:-33/R:1)
strcoa + 1-Acyl-sn-glycerol 3-phosphate <=> CoA + a 1-acyl-2-octadecanoyl-sn-glycero-3-phosphate
  33319, rxn50173; Rhea 33319, 33320, 33321, 33322; not balanced as written (MI:C:-17/H:-33/R:1)
1-Acyl-sn-glycerol 3-phosphate + Myristoyl-CoA <=> CoA + a 1-acyl-2-tetradecanoyl-sn-glycero-3-phosphate
  33323, rxn50174; Rhea 33323, 33324, 33325, 33326; not balanced as written (MI:C:-17/H:-33/R:1)
H2O + distearoyl phosphatidate => Phosphate + 1,2-dioctadecanoyl-sn-glycerol
  33335, rxn50175; dG'0 -3.7 +/- 0.3 kcal/mol (eQuilibrator); Rhea 33335, 33336, 33337, 33338
Phytosphingosine + cerotoyl-CoA <=> CoA + H+ + N-hexacosanoyl-4-hydroxysphinganine
  33339, rxn50176; dG'0 -5.4 +/- 0.6 kcal/mol (eQuilibrator); MetaCyc RXN-20398; Rhea 33339, 33340, 33341, 33342
Sphinganine + cerotoyl-CoA <=> CoA + H+ + Cer(d18:0/26:0)
  33351, rxn50177; dG'0 -6.7 +/- 0.5 kcal/mol (eQuilibrator); MetaCyc RXN-20372; Rhea 33351, 33352, 33353, 33354
strcoa + a 2-acyl-sn-glycero-3-phospho-D-myo-inositol <=> CoA + 1-octadecanoyl-2-acyl-sn-glycero-3-phospho-1D-myo-inositol
  33355, rxn50178; Rhea 33355, 33356, 33357, 33358
Oleoyl-CoA + a 1-acyl-sn-glycero-3-phosphocholine <=> CoA + 1-ACYL-2-OLEOYL-SN-GLYCERO-3-PHOSPHOCHOL
  33359, rxn50179; Rhea 33359, 33360, 33361, 33362
H2O + 4-hydroxyeicosasphinganine 1-phosphate => Phosphate + (4R)-hydroxyeicosasphinganine
  33379, rxn50183; dG'0 -4.5 +/- 0.3 kcal/mol (eQuilibrator); Rhea 33379, 33380, 33381, 33382
H2O + C20 sphinganine 1-phosphate => Phosphate + 1,3-eicosanediol, 2-amino-
  33391, rxn50184; dG'0 -4.5 +/- 0.3 kcal/mol (eQuilibrator); Rhea 33391, 33392, 33393, 33394
2-Hydroxymuconate <=> (3E)-2-oxohex-3-enedioate
  33431, rxn50187; dG'0 -3.9 +/- 0.2 kcal/mol (eQuilibrator); Rhea 33431, 33432, 33433, 33434
NADP + 4alpha-Methylzymosterol-4-carboxylate <=> NADPH + CO2 + 3-dehydro-4-methylzymosterol
  33447, rxn50188; Rhea 33447, 33448, 33449, 33450
H2O + Sulfur-Acceptors + N(6),N(6)-dimethyl-L-lysyl-[protein] <=> Formaldehyde + Donor-H2 + N(6)-methyl-L-lysyl-[protein]
  33451, rxn50189; Rhea 33451, 33452, 33453, 33454; not balanced as written (CPDFORMERROR)
NADPH + O2 + H+ + Episterol => 2 H2O + NADP + 5-Dehydroepisterol
  33463, rxn50190; Rhea 33463, 33464, 33465, 33466
NADPH + O2 + H+ + 5-Dehydroepisterol => 2 H2O + NADP + 5,7,22,24(28)-Ergostatetraenol
  33467, rxn50191; Rhea 33467, 33468, 33469, 33470
Ceramide II + L-1-phosphatidyl-inositols <=> a 1,2-diacyl-sn-glycerol + an N-acyl-(4R)-4-hydroxysphinganine-1-phosphoinositol
  33471, rxn50192; Rhea 33471, 33472, 33473, 33474
L-1-phosphatidyl-inositols + an N-acylsphinganine <=> Inositolphosphoryl-Ceramides + a 1,2-diacyl-sn-glycerol
  33475, rxn50193; Rhea 33475, 33476, 33477, 33478
Lanosterol + an acyl-CoA <=> CoA + lanosteryl ester
  33479, rxn50194; Rhea 33479, 33480, 33481, 33482
Ergosterol + an acyl-CoA <=> CoA + ergosterol-ester
  33483, rxn50195; Rhea 33483, 33484, 33485, 33486
Phytosphingosine + 2-hydroxyhexacosanoyl-CoA <=> CoA + H+ + N-(2-hydroxyhexacosanyl)-(4R)-hydroxysphinganine
  33487, rxn50196; dG'0 -5.4 +/- 0.6 kcal/mol (eQuilibrator); Rhea 33487, 33488, 33489, 33490
Sphinganine + 2-hydroxyhexacosanoyl-CoA <=> CoA + H+ + N-(2-hydroxyhexacosanoyl)-sphinganine
  33491, rxn50197; dG'0 -5.4 +/- 0.6 kcal/mol (eQuilibrator); Rhea 33491, 33492, 33493, 33494
all-trans-Heptaprenyl diphosphate + DL-Glyceryl 1-phosphate <=> PPi + 3-heptaprenyl-sn-glycero-1-phosphate
  33495, rxn50198; MetaCyc RXN-21070; Rhea 33495, 33496, 33497, 33498
O2 + 2 H+ + Sphinganine + 2 Fe(II)-[cytochrome b5] <=> H2O + Phytosphingosine + 2 Fe(III)-[cytochrome b5]
  33519, rxn50200; Rhea 33519, 33520, 33521, 33522; not balanced as written (CPDFORMERROR)
H2O + ergosta-5,7,22,24(28)-tetraen-3beta-yl acetate => Acetate + H+ + 5,7,22,24(28)-Ergostatetraenol
  33523, rxn50201; dG'0 -8.8 +/- 0.6 kcal/mol (eQuilibrator); Rhea 33523, 33524, 33525, 33526
Acetyl-CoA + 5,7,22,24(28)-Ergostatetraenol <=> CoA + ergosta-5,7,22,24(28)-tetraen-3beta-yl acetate
  33527, rxn50202; dG'0 1.7 +/- 0.6 kcal/mol (eQuilibrator); Rhea 33527, 33528, 33529, 33530
H2O + lanosteryl ester <=> Lanosterol + a carboxylate
  33535, rxn50203; Rhea 33535, 33536, 33537, 33538
H2O + ergosterol-ester <=> Ergosterol + a carboxylate
  33539, rxn50204; Rhea 33539, 33540, 33541, 33542
H2O + ergosteryl palmitate => H+ + Palmitate + Ergosterol
  33543, rxn50205; Rhea 33543, 33544, 33545, 33546
H2O + lanosteryl hexadecanoate => H+ + Palmitate + Lanosterol
  33547, rxn50206; Rhea 33547, 33548, 33549, 33550
H2O + H+ + an N-acylsphinganine <=> Carboxylic acid + Sphinganine
  33551, rxn50207; Rhea 33551, 33552, 33553, 33554
Glycerol-3-phosphate + an acyl-CoA <=> CoA + 2-Acyl-sn-glycerol 3-phosphate
  33559, rxn50208; Rhea 33559, 33560, 33561, 33562
Ethanol + Sulfur-Acceptors <=> 2 H+ + Acetaldehyde + Donor-H2
  33567, rxn50209; Rhea 33567, 33568, 33569, 33570; not balanced as written (CI:2)
Methanol + Sulfur-Acceptors <=> Formaldehyde + 2 H+ + Donor-H2
  33571, rxn50210; Rhea 33571, 33572, 33573, 33574; not balanced as written (CI:2)
beta-D-Mannose + an inositol-1-phosphophytoceramide <=> H2O + a mannosylinositol-1-phosphophytoceramide
  33575, rxn50211; Rhea 33575, 33576, 33577, 33578
Sphinganine + Lignoceroyl-CoA <=> CoA + H+ + Cer(d18:0/24:0)
  33591, rxn50212; dG'0 -6.7 +/- 0.5 kcal/mol (eQuilibrator); MetaCyc RXN-20371; Rhea 33591, 33592, 33593, 33594
Phytosphingosine + Lignoceroyl-CoA <=> CoA + H+ + N-tetracosanoyl-4-hydroxysphinganine
  33595, rxn50213; dG'0 -5.4 +/- 0.6 kcal/mol (eQuilibrator); MetaCyc RXN-20399; Rhea 33595, 33596, 33597, 33598
O2 + 2 H+ + Cer(d18:0/26:0) + 2 Fe(II)-[cytochrome b5] <=> H2O + N-hexacosanoyl-4-hydroxysphinganine + 2 Fe(III)-[cytochrome b5]
  33599, rxn50214; Rhea 33599, 33600, 33601, 33602; not balanced as written (CPDFORMERROR)
NADPH + O2 + H+ + Cer(d18:0/26:0) => H2O + NADP + N-(2-hydroxyhexacosanoyl)-sphinganine
  33603, rxn50215; Rhea 33603, 33604, 33605, 33606
ATP + CoA + Myristoleic acid <=> PPi + AMP + (9Z)-tetradecenoyl-CoA
  33643, rxn50216; dG'0 -3.2 +/- 1.6 kcal/mol (dGPredictor); Rhea 33643, 33644, 33645, 33646
ATP + CoA + Palmitoleic acid <=> PPi + AMP + 16:1-delta9-CoA
  33647, rxn50217; dG'0 -3.2 +/- 1.6 kcal/mol (dGPredictor); Rhea 33647, 33648, 33649, 33650
NADPH + O2 + H+ + Cer(d18:0/24:0) => H2O + NADP + N-(2-hydroxytetracosanoyl)-sphinganine
  33659, rxn50218; Rhea 33659, 33660, 33661, 33662
O2 + 2 H+ + N-hexacosanoyl-4-hydroxysphinganine + 2 Fe(II)-[cytochrome b5] <=> H2O + N-(2-hydroxyhexacosanyl)-(4R)-hydroxysphinganine + 2 Fe(III)-[cytochrome b5]
  33663, rxn50219; Rhea 33663, 33664, 33665, 33666; not balanced as written (CPDFORMERROR)
NADPH + O2 + H+ + N-tetracosanoyl-4-hydroxysphinganine => H2O + NADP + N-(2-hydroxytetracosanoyl)-(4R)-hydroxysphinganine
  33667, rxn50220; Rhea 33667, 33668, 33669, 33670
H2O + N-(2,3-dihydroxyhexacosanoyl)-(4S)-hydroxysphinganine + 2 Fe(III)-[cytochrome b5] <=> O2 + 2 H+ + N-(2-hydroxyhexacosanyl)-(4R)-hydroxysphinganine + 2 Fe(II)-[cytochrome b5]
  33671, rxn50221; Rhea 33671, 33672, 33673, 33674; not balanced as written (CPDFORMERROR)
NADPH + O2 + H+ + N-(2-hydroxytetracosanoyl)-(4R)-hydroxysphinganine => H2O + NADP + (4S)-N-(2,3-dihydroxytetracosanoyl)-4-hydroxysphinganine
  33675, rxn50222; Rhea 33675, 33676, 33677, 33678
O2 + 2 H+ + Cer(d18:0/24:0) + 2 Fe(II)-[cytochrome b5] <=> H2O + N-tetracosanoyl-4-hydroxysphinganine + 2 Fe(III)-[cytochrome b5]
  33679, rxn50223; Rhea 33679, 33680, 33681, 33682; not balanced as written (CPDFORMERROR)
L-Serine + H+ + strcoa <=> CoA + CO2 + 2-amino-1-hydroxyicosan-3-one
  33683, rxn50224; MetaCyc RXN-20396; Rhea 33683, 33684, 33685, 33686
O2 + 2 H+ + 1,3-eicosanediol, 2-amino- + 2 Fe(II)-[cytochrome b5] <=> H2O + (4R)-hydroxyeicosasphinganine + 2 Fe(III)-[cytochrome b5]
  33699, rxn50225; Rhea 33699, 33700, 33701, 33702; not balanced as written (CPDFORMERROR)
cerotoyl-CoA + (4R)-hydroxyeicosasphinganine <=> CoA + H+ + N-hexacosanoyl-eicosan-(4R)-hydroxysphinganine
  33703, rxn50226; dG'0 -5.4 +/- 0.6 kcal/mol (eQuilibrator); Rhea 33703, 33704, 33705, 33706
4-hydroxyeicosasphinganine 1-phosphate <=> Phosphoethanolamine + 2-hydroxyoctadecanal
  33715, rxn50227; dG'0 0.4 +/- 0.4 kcal/mol (eQuilibrator); Rhea 33715, 33716, 33717, 33718
L-1-phosphatidyl-inositols + Cer(d18:0/26:0) <=> IPC-1 (C26) + a 1,2-diacyl-sn-glycerol
  33719, rxn50228; Rhea 33719, 33720, 33721, 33722
L-1-phosphatidyl-inositols + Cer(d18:0/24:0) <=> IPC-1 (C24) + a 1,2-diacyl-sn-glycerol
  33723, rxn50229; Rhea 33723, 33724, 33725, 33726
L-1-phosphatidyl-inositols + N-(2-hydroxyhexacosanoyl)-sphinganine <=> IPC-2' (C26) + a 1,2-diacyl-sn-glycerol
  33727, rxn50230; Rhea 33727, 33728, 33729, 33730
a 1,2-diacyl-sn-glycero-3-phosphocholine + 1'-[1,2-diacyl-sn-glycero-3-phospho],3'-[1-acyl-sn-glycero-3-phospho]-glycerol <=> a 1-acyl-sn-glycero-3-phosphocholine + a cardiolipin
  33731, rxn50231; Rhea 33731, 33732, 33733, 33734
H2O + Ceramide phosphate <=> Phosphate + an N-acylsphing-4-enine
  33743, rxn50232; Rhea 33743, 33744, 33745, 33746
ATP + 1-Acyl-sn-glycerols <=> ADP + H+ + 1-Acyl-sn-glycerol 3-phosphate
  33747, rxn50233; Rhea 33747, 33748, 33749, 33750; not balanced as written (MI:C:17/H:33/R:-1)
H2O + N-hexadecanoyl-(4R)-hydroxysphinganine <=> Palmitate + Phytosphingosine
  33755, rxn50234; Rhea 33755, 33756, 33757, 33758
NADPH + H+ + a 3-oxo-fatty acyl-CoA <=> NADP + a 3-hydroxy-fatty acyl-CoA
  33759, rxn50235; Rhea 33759, 33760, 33761, 33762
NADPH + H+ + a (2E)-enoyl-CoA <=> NADP + a 2,3-saturated acyl-CoA
  33763, rxn50236; Rhea 33763, 33764, 33765, 33766
a 3-hydroxy-fatty acyl-CoA <=> H2O + a (2E)-enoyl-CoA
  33767, rxn50237; Rhea 33767, 33768, 33769, 33770
CDP-N-methylethanolamine + a 1,2-diacyl-sn-glycerol <=> CMP + H+ + 1,2-diacyl-sn-glycero-3-phospho-N-methylethanolamine
  33771, rxn50238; Rhea 33771, 33772, 33773, 33774
CDP-N-dimethylethanolamine + a 1,2-diacyl-sn-glycerol <=> CMP + H+ + 1,2-diacyl-sn-glycero-3-phospho-N,N-dimethylethanolamine
  33775, rxn50239; Rhea 33775, 33776, 33777, 33778
H2O + 3'-ketolactose <=> beta-D-Glucose + 3-Keto-beta-D-galactose
  33787, rxn50240; dG'0 -3.1 +/- 0.5 kcal/mol (eQuilibrator); Rhea 33787, 33788, 33789, 33790
CDPglycerol + N-Acetyl-beta-D-mannosaminyl-1,4-N-acetyl-D- glucosaminyldiphosphoundecaprenol <=> CMP + H+ + 4-O-[(2R)-glycerylphospho]-N-acetyl-beta-D-mannosaminyl-(1->4)-N-acetyl-alpha-D-glucosaminyl di-trans,octa-cis-undecaprenyl diphosphate
  33815, rxn50241; Rhea 33815, 33816, 33817, 33818
NADH + H+ + 3-(4-hydroxycyclohex-2-en-1-ylidene)pyruvate <=> NAD + tetrahydro-4-hydroxyphenylpyruvate
  33823, rxn50242; dG'0 -2.2 +/- 0.6 kcal/mol (eQuilibrator); Rhea 33823, 33824, 33825, 33826
H2O + N-hexacosanoyl-4-hydroxysphinganine <=> Phytosphingosine + hexacosanoate
  33835, rxn50243; dG'0 -1.6 +/- 0.5 kcal/mol (eQuilibrator); Rhea 33835, 33836, 33837, 33838
H2O + Cer(d18:0/24:0) <=> Sphinganine + tetracosanoate
  33843, rxn50244; dG'0 -0.3 +/- 0.4 kcal/mol (eQuilibrator); Rhea 33843, 33844, 33845, 33846
H2O + N-tetracosanoyl-4-hydroxysphinganine <=> tetracosanoate + Phytosphingosine
  33847, rxn50245; dG'0 -1.6 +/- 0.5 kcal/mol (eQuilibrator); Rhea 33847, 33848, 33849, 33850
GDP-mannose + IPC-1 (C24) <=> GDP + H+ + mannosyl-alpha-1->6-inositol phospho-N-tetracosanoylsphinganine
  33851, rxn50246; Rhea 33851, 33852, 33853, 33854
GDP-mannose + an inositol-1-phosphophytoceramide <=> GDP + H+ + a mannosylinositol-1-phosphophytoceramide
  33855, rxn50247; Rhea 33855, 33856, 33857, 33858
Fumarate + MKH2-7 => Succinate + Menaquinone 7
  33863, rxn50248; Rhea 33863, 33864, 33865, 33866
H2O + Ureidoglycine => NH3 + Glyoxalate + Urea
  33871, rxn50249; Rhea 33871, 33872, 33873, 33874
H2O + Cholesteryl oleate => H+ + Cholesterol + Oleate
  33875, rxn50250; dG'0 -7.2 +/- 0.6 kcal/mol (eQuilibrator); Rhea 33875, 33876, 33877, 33878
H2O + O2 + N-Alkylglycine <=> H2O2 + Glyoxalate + Aralkylamine
  33911, rxn50251; Rhea 33911, 33912, 33913, 33914
NADH + 2 O2 + 2 L-hydroxyarginine => 2 H2O + NAD + H+ + 2 Citrulline + 2 NO
  33935, rxn50252; Rhea 33935, 33936, 33937, 33938
NADH + O2 + L-Arginine + H+ => H2O + NAD + L-hydroxyarginine
  33939, rxn50253; Rhea 33939, 33940, 33941, 33942
UDP-glucose + DIBOA <=> UDP + H+ + DIBOA beta-D-glucoside
  33955, rxn50254; dG'0 -1.3 +/- 0.6 kcal/mol (eQuilibrator); Rhea 33955, 33956, 33957, 33958
H2O + (2R)-2-beta-D-Glucopyranosyloxy-4-hydroxy-7-methoxy-(2H)-1,4-benzoxazin-3(4H)-one => D-Glucose + DIMBOA
  33975, rxn50255; Rhea 33975, 33976, 33977, 33978
H2O + DIBOA beta-D-glucoside => D-Glucose + DIBOA
  33979, rxn50256; dG'0 -3.4 +/- 0.4 kcal/mol (eQuilibrator); Rhea 33979, 33980, 33981, 33982
Farnesyldiphosphate <=> PPi + alpha-copaene
  33991, rxn50257; Rhea 33991, 33992, 33993, 33994
S-Adenosyl-homocysteine + H+ + 5-Dehydroepisterol => S-Adenosyl-L-methionine + 7-Dehydrodesmosterol
  34007, rxn50258; Rhea 34007, 34008, 34009, 34010
NADPH + O2 + H+ + ergosta-5,7-dienol => 2 H2O + NADP + 5-Dehydroepisterol
  34011, rxn50259; Rhea 34011, 34012, 34013, 34014
NADPH + O2 + H+ + ergosta-5,7-dienol => 2 H2O + NADP + Ergosterol
  34015, rxn50260; Rhea 34015, 34016, 34017, 34018
Glycerol-3-phosphate + Acyl phosphate <=> Phosphate + 1-Acyl-sn-glycerol 3-phosphate
  34075, rxn50261; Rhea 34075, 34076, 34077, 34078; not balanced as written (MI:C:17/H:33/R:-1)
ADP + H+ + Phosphatidylglycerophosphate <=> ATP + Phosphatidylglycerol
  34079, rxn50262; Rhea 34079, 34080, 34081, 34082
a (3R)-3-hydroxyacyl-CoA <=> a (3S)-3-hydroxyacyl-CoA
  34083, rxn50263; Rhea 34083, 34084, 34085, 34086
Cholesterol + a 1,2-diacyl-sn-glycero-3-phosphocholine <=> Cholesterol ester + a 1-acyl-sn-glycero-3-phosphocholine
  34087, rxn50264; Rhea 34087, 34088, 34089, 34090
H+ + carboxyspermidine => CO2 + Spermidine
  34095, rxn50265; Rhea 34095, 34096, 34097, 34098
Glycine + H+ + Palmitoyl-CoA <=> CoA + CO2 + 1-deoxymethyl-3-dehydrosphinganine
  34107, rxn50266; Rhea 34107, 34108, 34109, 34110
NADPH + H+ + Putrescine + L-Aspartate4-semialdehyde => H2O + NADP + carboxyspermidine
  34111, rxn50267; Rhea 34111, 34112, 34113, 34114
O2 + CBNRA => H2O2 + 1-hydroxy-6,6,9-trimethyl-3-pentyl-6a,7,8,10a-tetrahydro-6H-benzo[c]chromene-2-carboxylic acid
  34143, rxn50268; Rhea 34143, 34144, 34145, 34146
O2 + PHC 4'-O-glucoside => H2O + bracteatin 6-O-beta-glucoside
  34199, rxn50269; Rhea 34199, 34200, 34201, 34202
H2O + 6-Hydroxypseudooxynicotine + Sulfur-Acceptors <=> 2 H+ + 2,6-Dihydroxypseudooxynicotine + Donor-H2
  34223, rxn50270; Rhea 34223, 34224, 34225, 34226; not balanced as written (CI:2)
NADP + 1-deoxymethyl-sphinganine <=> NADPH + H+ + 1-deoxymethyl-3-dehydrosphinganine
  34247, rxn50271; dG'0 6.4 +/- 0.3 kcal/mol (eQuilibrator); Rhea 34247, 34248, 34249, 34250
NADP + 1-deoxysphinganine <=> NADPH + H+ + 1-deoxy-3-dehydrosphinganine
  34251, rxn50272; dG'0 6.4 +/- 0.3 kcal/mol (eQuilibrator); Rhea 34251, 34252, 34253, 34254
O2 + 2 H+ + Donor-H2 + (+)-Larreatricin <=> H2O + Sulfur-Acceptors + (+)-3'-hydroxylarreatricin
  34259, rxn50273; Rhea 34259, 34260, 34261, 34262; not balanced as written (CI:-2)
NADP + di-trans,poly-cis-dolichol <=> NADPH + H+ + di-trans,cis-polyprenol
  34279, rxn50274; Rhea 34279, 34280, 34281, 34282; not balanced as written (CPDFORMERROR)
UDP-glucose + 2',3,4,4',6'-pentahydroxychalcone => UDP + H+ + PHC 4'-O-glucoside
  34295, rxn50275; dG'0 -18.6 +/- 0.5 kcal/mol (eQuilibrator); Rhea 34295, 34296, 34297, 34298
H2O + a 1,2-diacylglycerol <=> a 2-acylglycerol + a carboxylate
  34359, rxn50276; Rhea 34359, 34360, 34361, 34362
28 UDP-D-galacto-1,4-furanose + beta-D-Galf-(1->5)-beta-D-Galf-Rha-GlcNAc-P-P-C50 => 28 UDP + 28 H+ + [beta-D-galactofuranosyl-(1->5)-beta-D-galactofuranosyl-(1->6)]14-beta-D-galactofuranosyl-(1->5)-beta-D-galactofuranosyl-(1->4)-alpha-L-rhamnopyranosyl-(1->3)-N-acetyl-alpha-D-glucosaminyl-diphospho-trans,octa-cis-decaprenol
  34391, rxn50277; Rhea 34391, 34392, 34393, 34394
H2O + H+ + Malonyl-CoA + 4-coumaroyl-CoA => 2 CoA + 2 CO2 + 4-hydroxybenzalacetone
  34483, rxn50278; Rhea 34483, 34484, 34485, 34486
O2 + 2 H+ + 1-deoxypentalenate + reduced 2[4Fe-4S]-[ferredoxin] <=> H2O + pentalenate + oxidized 2[4Fe-4S]-[ferredoxin]
  34499, rxn50279; Rhea 34499, 34500, 34501, 34502; not balanced as written (CPDFORMERROR)
(N-acetylgalactosaminyl)2-N,N'-diacetylbacillosaminyl-diphospho-di-trans,octa-cis-undecaprenol + 3 UDP-GalNAc <=> 3 UDP + 3 H+ + [alpha-D-GalNAc-(1->4)]4-alpha-D-GalNAc-(1->3)-alpha-D-diNAcBac-tri-trans,hepta-cis-undecaprenyl diphosphate
  34519, rxn50280; Rhea 34519, 34520, 34521, 34522
UDP-glucose + [alpha-D-GalNAc-(1->4)]4-alpha-D-GalNAc-(1->3)-alpha-D-diNAcBac-tri-trans,hepta-cis-undecaprenyl diphosphate <=> UDP + H+ + [alpha-D-GalNAc-(1->4)]2-[beta-D-Glc-(1->3)]-[alpha-D-GalNAc-(1->4)]2-alpha-D-GalNAc-(1->3)-alpha-D-diNAcBac-tri-trans,hepta-cis-undecaprenyl diphosphate
  34523, rxn50281; dG'0 -1.4 +/- 0.6 kcal/mol (eQuilibrator); Rhea 34523, 34524, 34525, 34526
L-Alanine + H+ + Palmitoyl-CoA <=> CoA + CO2 + 1-deoxy-3-dehydrosphinganine
  34535, rxn50282; Rhea 34535, 34536, 34537, 34538
NAD + (S)-2-Hydroxyacid <=> NADH + 2 H+ + a 2-oxocarboxylate
  34555, rxn50283; Rhea 34555, 34556, 34557, 34558
NADPH + H+ + presqualene diphosphate => NADP + PPi + C30 botryococcene
  34571, rxn50284; Rhea 34571, 34572, 34573, 34574